Glutathione biosynthesis in Neurospora crassa (strain ATCC 24698 / 74-OR23-1A / CBS 708.71 / DSM 1257 / FGSC 987)

Class: Sulfur metabolism

Sub-pathway: glutathione from L-cysteine and L-glutamate
Step 1 of 2: Glutamate--cysteine ligase, gene gcs-1, UniProt Q8X0X0, EC 6.3.2.2
  L-cysteine + L-glutamate + ATP = gamma-L-glutamyl-L-cysteine + ADP + phosphate + H(+) [RHEA:13285]
